(Gal)3 (GlcNAc)5 (LFuc)1 (Man)3 (Neu5Ac)3 (Asn)1
KEGG glycan G11873

Properties
* Mass: 3008.7 (Asn)
* Composition: (Gal)3 (GlcNAc)5 (LFuc)1 (Man)3 (Neu5Ac)3 (Asn)1

Cross-references
* CCSD
* GlyTouCan: G19444JC
* JCGGDB: JCGG-STR026381
